MNXR190188: Ceramide kinase

Reaction: Ceramide (homo sapiens) + ATP = ADP + an N-acylsphing-4-enine 1-phosphate
Not balanced or not checked.
Compounds:
- Ceramide (homo sapiens) (MNXM1103817; biggM:crm_hs), C19H36NO3*, charge 0, SMILES [*]C(=O)N[C@@H](CO)[C@H](O)/C=C/CCCCCCCCCCCCC
- ATP (MNXM3; chebi:30616), C10H12N5O13P3, charge -4, SMILES NC1=NC=NC2=C1N=CN2[C@@H]1O[C@H](COP(=O)([O-])OP(=O)([O-])OP(=O)([O-])[O-])[C@@H](O)[C@H]1O
- ADP (MNXM40333; chebi:456216), C10H12N5O10P2, charge -3, SMILES NC1=NC=NC2=C1N=CN2[C@@H]1O[C@H](COP(=O)([O-])OP(=O)([O-])[O-])[C@@H](O)[C@H]1O
- an N-acylsphing-4-enine 1-phosphate (MNXM741442; chebi:57674), C19H35NO6P*, charge -2, SMILES [*]C(=O)N[C@@H](COP(=O)([O-])[O-])[C@H](O)/C=C/CCCCCCCCCCCCC

The same reaction in each source database:
- BiGG CERK (Ceramide kinase): ADP C10H12N5O10P2 + H+ + Ceramide 1-phosphate = ATP C10H12N5O13P3 + Ceramide (homo sapiens)
